MNXR144841: inositol phosphorylceramide, ceramide-2 (26C) phospholipase C

Reaction: 100 1D-myo-inositol 1-phosphate (MNXM1364687) + 100 N-hexacosanoyl-(4R)-hydroxysphinganine (MNXM63797) = Inositol phosphorylceramide, ceramide-2 (26C), yeast-specific (MNXM8739) + 100 H2O (WATER)
Not balanced or not checked.

The same reaction in each source database:
- ModelSEED rxn13329 (inositol phosphorylceramide, ceramide-2 (26C) phospholipase C; IPC226PLC_SC): H2O + 0.01 Inositol phosphorylceramide, ceramide-2 (26C), yeast-specific = H+ + Inositol 1-phosphate + Ceramide-2 Phytosphingosine:n-C26:0)
